MNXR101737: Malonic semialdehyde reductase

Reaction: 3-oxopropanoate (MNXM1368841) + H(+) (MNXM1) + NADPH (MNXM738702) = NADP(+) (MNXM5) + 3-hydroxypropanoate (MNXM872)
Mass and charge balanced.
EC numbers: 1.1.1.-; 1.1.1.2 (alcohol dehydrogenase (NADP(+))); 1.1.1.298 (3-hydroxypropionate dehydrogenase (NADP(+))); 1.1.1.n11 (succinic semialdehyde reductase)

The same reaction in each source database:
- BiGG MSAR (Malonic semialdehyde reductase): 3-Hydroxypropanoate + Nicotinamide adenine dinucleotide phosphate = H+ + Malonate semialdehyde + Nicotinamide adenine dinucleotide phosphate - reduced
- KEGG R09289 (3-hydroxypropionate:NADP+ oxidoreductase): 3-Hydroxypropanoate + NADP+ <=> 3-Oxopropanoate + NADPH + H+
- MetaCyc RXN-8974: 3-hydroxypropanoate + NADP+ <= 3-oxopropanoate + NADPH + H+
- Rhea 26438: 3-hydroxypropanoate + NADP(+) = 3-oxopropanoate + NADPH + H(+)
- SABIO-RK 12224: H+ + NADPH + 3-Oxopropanoate = NADP+ + 3-Hydroxypropanoate
- ModelSEED rxn16149 (3-hydroxypropionate:NADP+ oxidoreductase; 3-hydroxypropionate dehydrogenase (NADP+); R09289): NADP + Hydracrylic acid = NADPH + H+ + 3-Oxopropanoate
